benzoyl-CoA biosynthesis

Organisms with evidence: Hypericum androsaemum, Petunia x hybrida, Nicotiana tabacum, Cucumis sativus, Catharanthus roseus
Source: PlantCyc 17.0

Steps:
1. (E)-cinnamoyl-CoA + H2O <=> (S)-3-hydroxy-3-phenylpropanoyl-CoA (EC 4.2.1.17; RXN-2002)
   enzyme: cinnamoyl-CoA hydratase [Hypericum androsaemum], gene not recorded; evidence: PMID 11882941. Note: This enzyme activity could be detected in desalted cell free extracts in the absence of NAD+ and CoA. Although the identities of the final end products, acetyl-CoA and benzaldehyde were confirmed, the intermediate product, 3-hydroxy-3-phenylpropionyl-CoA was never recovered leading the researchers to suggest that a single bi-functional enzyme catalyzes two sequential reactions. There is some precedent for the existence of a similar dual activity enzyme, feruloyl-CoA hydratase / lyase in Pseudomonas fluorescens [PMID 9461612, 9611814]. Further ammonium sulfate fractionation led to an enrichment of the cinnamoyl-CoA hydratase/lyase activity in the 40-50% fraction. This partially purified enzyme had the highlest level of activity with cinnamoyl-CoA, minor activity (33%) with 3-coumaroyl-CoA, and no activity with 4-coumaroyl-CoA or 2-coumaroyl-CoA in vitro. The activity of this enzyme in cell cultures appears to be up-regulated by methyl jasmonate. This plant signaling defense compound also stimulates the activity of several other enzymes in the benzoate biosynthesis III (CoA-dependent, non-β-oxidative) pathway, and precedes a rise in the production of xanthones, a class of secondary metabolites made in Hypericum androsaemum.
2. (S)-3-hydroxy-3-phenylpropanoyl-CoA + NAD+ => 3-oxo-3-phenylpropanoyl-CoA + NADH + H+ (EC 1.1.1.35; RXN-2003)
   no enzyme is linked to this step in the database
3. 3-oxo-3-phenylpropanoyl-CoA + coenzyme A <=> benzoyl-CoA + acetyl-CoA (EC 2.3.1.16; RXN-2006)
   enzyme: 3-oxo-3-phenylpropionyl-CoA thiolase [Petunia x hybrida], encoded by KAT1; evidence: PMID 19659733. Note: The KAT1 3-ketoacyl-CoA thiolase appears to play an important role in regulating floral volatile emissions in petunia. This is reflected in its expression pattern. For example, its transcript levels are 3.6-fold (P = 0.0003) higher in petals at the start of scent emission relative than when emissions are low. Organ-based expression analyses also revealed that it is expressed most highly in petal limbs and petal tubes. KAT1 has three conserved thiolase motifs as well as a targetting signal that directs the enzyme to the peroxisome. Although the direct enzymatic activity of KAT1 has not been demonstrated yet, silencing the enzyme in petunia signficant decreased the levels of downstream compounds. For instance, during the dark high emission period, in one silenced line, the levels of benzoate, benzylbenzoate, and phenylethylbenzoate were reduced 4-fold, 30-fold, and 36-fold respectively. In addition, overall thiolase activity levels, measured using acetoacyl-CoA as a substrate, were reduced in KAT1-silenced plants.

Genes (1): KAT1

Identifier: PWY-6458
Pathway class: Aromatic Compound Biosynthesis
Part of: hyperxanthone E biosynthesis
Linked pathways: (E)-cinnamoyl-CoA -> cinnamoyl-CoA biosynthesis; salicylate -> volatile benzenoid biosynthesis I (ester formation); benzoyl-CoA -> salicylate biosynthesis III -> benzoate biosynthesis I (CoA-dependent, β-oxidative) -> volatile benzenoid biosynthesis I (ester formation)
Expected taxonomic range: Embryophyta; Bacteria
References: PMID 12511484, 11219576, 12502351, 15286288

Summary:
General Background Benzoyl-CoA is an important precursor to a number of different compounds. In plants, volatile benzenoids derived from benzoyl-CoA, such as benzylbenzoate, can serve as aroma compounds [PMID 12226525, 15326281, 15286288] or defense signals [PMID 19400653, 19820324]. Meanwhile, polyketides derived from benzoyl-CoA in bacteria may have antibiotic and other effects [PMID 12502351]. About This Pathway Following the initial activation of trans-cinnamic acid with CoA in the trans-cinnamoyl-CoA biosynthesis pathway, the three reactions shown in this pathway are expected to share similarities with the β-oxidation process involved in fatty acid metabolism. These reactions, from (E)-cinnamoyl-CoA to benzoyl-CoA will likely require the sequential activities of an enoyl-CoA hydratase, a dehydrogenase, and a thiolase [PMID 15286288]. Enzymes catalyzing two of these steps have been identified in bacteria [PMID 12502351], but the dehydrogenase has not yet been found. In plants, none of the enzymes predicted to participate in this pathway have been cloned or characterized to date, but radiotracer studies provide strong evidence for the existence of this pathway [PMID 11219576].
